MNXR151125: glutamyl carboxypeptidase

Reaction: 4-{[(2-amino-4-hydroxypteridin-6-yl)methyl]amino}benzoate (MNXM10165) + L-glutamate (MNXM741173) = folate (MNXM617) + H2O (WATER)
Mass and charge balanced.
Compounds:
- 4-{[(2-amino-4-hydroxypteridin-6-yl)methyl]amino}benzoate (MNXM10165; chebi:26376), C14H11N6O3, charge -1, SMILES NC1=NC2=NC=C(CNC3=CC=C(C(=O)[O-])C=C3)N=C2C(O)=N1
- L-glutamate (MNXM741173; chebi:29985), C5H8NO4, charge -1, SMILES [NH3+][C@@H](CCC(=O)[O-])C(=O)[O-]
- folate (MNXM617; chebi:62501), C19H17N7O6, charge -2, SMILES NC1=NC2=C(N=C(CNC3=CC=C(C(=O)N[C@@H](CCC(=O)[O-])C(=O)[O-])C=C3)C=N2)C(=O)N1
- H2O (WATER; mnx:WATER), H2O, charge 0, SMILES [H]O[H]
EC numbers: 3.4.17.11 (glutamate carboxypeptidase)

The same reaction in each source database:
- SABIO-RK 12929: H2O + Folate = L-Glutamate + Pteroic acid
- ModelSEED rxn35677 (glutamyl carboxypeptidase; 3.4.17.11-RXN.c.metaexp.GLT; N-pteroyl-L-glutamate hydrolase; carboxypeptidase G; carboxypeptidase G1; carboxypeptidase G2; glutamate carboxypeptidase): H2O + Folate = L-Glutamate + Pteroic acid
